ZNF277: innate immunity interactions
Curated in InnateDB. Organism: Homo sapiens.

- ZNF277 interacts with RNF123 (physical association). anti tag coimmunoprecipitation, epithelial cell, embryonic kidney cell line, PMID 26186194
- ZNF277 interacts with UBE2T (physical association). anti tag coimmunoprecipitation, epithelial cell, embryonic kidney cell line, PMID 26186194